Relations between molecules in a Homo sapiens pathway from INOH.
These relations were computed from reaction records, so a cited paper may support only one of the underlying steps. Where INOH names a whole class, such as kinases, every member is listed, tested or not.

- Each of IMP, 5-formamido-1-(5-phospho-D-ribosyl)imidazole-4-carboxamide is consumed under control of ATIC.
- IMP is used to produce 5-formamido-1-(5-phospho-D-ribosyl)imidazole-4-carboxamide.
- 5-formamido-1-(5-phospho-D-ribosyl)imidazole-4-carboxamide is used to produce IMP.
- ATIC controls production of 5-formamido-1-(5-phospho-D-ribosyl)imidazole-4-carboxamide, IMP.

Genes (1): ATIC
Small molecules (2): 5-formamido-1-(5-phospho-D-ribosyl)imidazole-4-carboxamide; IMP

Pathway: IMP + H2O = 5'-Phospho-ribosyl-4-carboxamido-5-formamido-imidazole ( Purine nucleotides and Nucleosides metabolism )